Pathway: lipoprotein biosynthesis (diacylglyceryl transfer)
Organism: Rickettsia canadensis (strain McKiel)

Class: Protein modification

Member: Phosphatidylglycerol--prolipoprotein diacylglyceryl transferase, gene lgt (A1E_00220), UniProt A8EXB4, EC 2.5.1.145
  L-cysteinyl-[prolipoprotein] + a 1,2-diacyl-sn-glycero-3-phospho-(1'-sn-glycerol) = an S-1,2-diacyl-sn-glyceryl-L-cysteinyl-[prolipoprotein] + sn-glycerol 1-phosphate + H(+) [RHEA:56712]
  Location: Cell inner membrane; Multi-pass membrane protein
  Evidence for the pathway: by sequence model
